# Boldenone undecylenate (USAN)
KEGG drug D03145
Also called: Equipoise (TN)

Properties:
* Formula: C30H44O3
* Exact mass: 452.3290
* Mol weight: 452.67

Efficacy:
* Anabolic, Androgen receptor agonist

Targets:
* NR3C4 (AR)

Class:
* Hormonal agent
* DG01590  Androgen receptor agonist
* DG01605  Anabolic steroid

Classification:
* Drug groups > Hormonal agent > DG01590  Androgen receptor agonist > DG01605  Anabolic steroid > DG01275  Boldenone
* Target-based classification of drugs > Nuclear receptors > Estrogen like receptors > 3-Ketosteroid receptor > NR3C4 (AR)

Comment:
* Chemical structure group: DG01275

Cross-references:
* CAS: 13103-34-9
* PubChem: 17397299
* LigandBox: D03145
* NIKKAJI: J8.085C
